Organism: Saccharomyces cerevisiae S288C
EC: 1.8.4.8
General function: Involved in phosphoadenylyl-sulfate reductase (thioredoxin) activity
Specific function: The NADP dependent reduction of PAPS into sulfite involves thioredoxin which probably plays the role of a thiol carrier

Pathways:
Sulfur metabolism (PW002483); Sulfur metabolism (ec00920)

Reactions:
Phosphoadenosine phosphosulfate + reduced thioredoxin => Sulfite + oxidized thioredoxin + hydron + Adenosine 3',5'-diphosphate

Metabolites:
Sulfite; Phosphoadenosine phosphosulfate; Adenosine 3',5'-diphosphate; hydron

Gene Ontology:
Function: catalytic activity; oxidoreductase activity; oxidoreductase activity, acting on a sulfur group of donors; phosphoadenylyl-sulfate reductase (thioredoxin) activity; oxidoreductase activity, acting on a sulfur group of donors, disulfide as acceptor
Process: sulfate assimilation, phosphoadenylyl sulfate reduction by phosphoadenylyl-sulfate reductase (thioredoxin); metabolic process; cellular metabolic process; cellular amino acid and derivative metabolic process; cellular amino acid metabolic process; oxidation reduction; sulfur metabolic process; sulfate assimilation; sulfur amino acid metabolic process; sulfur amino acid biosynthetic process; cysteine biosynthetic process

References:
PMID 2203779, PMID 9169875, PMID 17322287, PMID 14562106

Protein: Phosphoadenosine phosphosulfate reductase (MET16, YPR167C, UniProt P18408); also called 3'-phosphoadenylylsulfate reductase, PAPS reductase, thioredoxin dependent, PAdoPS reductase